# ALDH1A3 (Retinaldehyde dehydrogenase 3, P47895), Homo sapiens

Lipid metabolism enzyme curated in SwissLipids (SLP:000001878). Curated reactions: 1.

- NAD+ + H2O + all-trans-retinal => NADH + 2 H+ + all-trans-retinoate [RHEA:42081]